Ube2l6 (MGI:MGI:1914500)
Organism: Mus musculus
Type: Gene Ontology causal activity model

Annotated activities:
- Ube2l6 has ISG15 transferase activity [direct assay: PMID 16139798]
- Ube2l6 acts causally upstream of or within modification-dependent protein catabolic process [direct assay: PMID 15485925]
- Ube2l6 acts causally upstream of or within ISG15-protein conjugation [direct assay: PMID 16139798]
- Ube2l6 has protein binding; input Isg15 [physical interaction: PMID 15485925]
- Ube2l6 has ubiquitin-like protein transferase activity [direct assay: PMID 15485925]